Fhod3 (MGI:MGI:1925847)
GO-CAM causal activity model. Organism: Mus musculus.

Annotated activities:
- Fhod3 acts causally upstream of or within sarcomere organization [genetic interaction: PMID 19706596]
- Fhod3 acts causally upstream of or within negative regulation of actin filament polymerization [direct assay: PMID 19706596]
- Fhod3 acts causally upstream of or within actin filament network formation [direct assay: PMID 22509354]
- Fhod3 acts causally upstream of or within cardiac myofibril assembly (occurs in heart) [mutant phenotype: PMID 23213483]
Other statements:
- Fhod3 (located in sarcomere (part of heart)) [direct assay: PMID 22509354]
- Fhod3 (located in striated muscle thin filament) [sequence orthology: GO_REF:0000008]